SPDYE1
Organism: Homo sapiens
Identifier: Q8NFV5
Protein name: Speedy protein E1

Regulation collected from pathway and interaction resources:
1. AR (Androgen receptor) regulates transcription of SPDYE1 [HTRIdb; PMID 20610535]